iEcE24377_1341: Purine and Pyrimidine Biosynthesis
Organism: Escherichia coli O139:H28 str. E24377A
26 reactions and 22 genes.

1. Phosphoribosylaminoimidazole carboxylase (mutase rxn) (AIRC3), EC 5.4.99.18
   5-amino-1-(5-phospho-D-ribosyl)imidazole-4-carboxylate <-> 5-phosphoribosyl-5-carboxyaminoimidazole  (cytosol)
   Genes: purE [EcE24377A_0562]

2. Aspartate carbamoyltransferase (ASPCT), EC 2.1.3.2
   L-Aspartate + Carbamoyl phosphate -> N-Carbamoyl-L-aspartate + H+ + Phosphate  (cytosol)
   Genes: (pyrI [EcE24377A_4817] and pyrB [EcE24377A_4818]) or pyrB [EcE24377A_4818]

3. Dihydroorotase (DHORTS), EC 3.5.2.3
   (S)-Dihydroorotate + H2O <-> N-Carbamoyl-L-aspartate + H+  (cytosol)
   Genes: pyrC [EcE24377A_1185]

4. CTP synthase (glutamine) (CTPS2), EC 6.3.4.2
   ATP + L-Glutamine + H2O + UTP -> ADP + CTP + L-Glutamate + 2 H+ + Phosphate  (cytosol)
   Genes: pyrG [EcE24377A_3084]

5. Dihydoorotic acid dehydrogenase (quinone8) (DHORD2)
   (S)-Dihydroorotate + Ubiquinone-8 -> Orotate + Ubiquinol-8  (cytosol)
   Genes: pyrD [EcE24377A_1060]

6. Orotate phosphoribosyltransferase (ORPT), EC 2.4.2.10
   Orotidine 5'-phosphate + Diphosphate <-> Orotate + 5-Phospho-alpha-D-ribose 1-diphosphate  (cytosol)
   Genes: pyrE [EcE24377A_4143]

7. Glutamine phosphoribosyldiphosphate amidotransferase (GLUPRT), EC 2.4.2.14
   L-Glutamine + H2O + 5-Phospho-alpha-D-ribose 1-diphosphate -> L-Glutamate + Diphosphate + 5-Phospho-beta-D-ribosylamine  (cytosol)
   Genes: purF [EcE24377A_2606]

8. Phosphoribosylglycinamide synthase (PRAGSr), EC 6.3.4.13
   ATP + Glycine + 5-Phospho-beta-D-ribosylamine <-> ADP + N1-(5-Phospho-D-ribosyl)glycinamide + H+ + Phosphate  (cytosol)
   Genes: purD [EcE24377A_4548]

9. Phosphoribosylglycinamide formyltransferase (GARFT), EC 2.1.2.2
   10-Formyltetrahydrofolate + N1-(5-Phospho-D-ribosyl)glycinamide <-> N2-Formyl-N1-(5-phospho-D-ribosyl)glycinamide + H+ + 5,6,7,8-Tetrahydrofolate  (cytosol)
   Genes: purN [EcE24377A_2783]

10. Phosphoribosylformylglycinamidine synthase (PRFGS), EC 6.3.5.3
   ATP + N2-Formyl-N1-(5-phospho-D-ribosyl)glycinamide + L-Glutamine + H2O -> ADP + 2-(Formamido)-N1-(5-phospho-D-ribosyl)acetamidine + L-Glutamate + H+ + Phosphate  (cytosol)
   Genes: purL [EcE24377A_2842]

11. Phosphoribosylaminoimidazole synthase (PRAIS), EC 6.3.3.1
   ATP + 2-(Formamido)-N1-(5-phospho-D-ribosyl)acetamidine -> ADP + 5-amino-1-(5-phospho-D-ribosyl)imidazole + 2 H+ + Phosphate  (cytosol)
   Genes: purM [EcE24377A_2782]

12. Phosphoribosylaminoimidazole carboxylase (AIRC2), EC 6.3.4.18
   5-amino-1-(5-phospho-D-ribosyl)imidazole + ATP + Bicarbonate -> 5-phosphoribosyl-5-carboxyaminoimidazole + ADP + H+ + Phosphate  (cytosol)
   Genes: purK [EcE24377A_0560]

13. Phosphoribosylaminoimidazolecarboxamide formyltransferase (AICART), EC 2.1.2.3
   10-Formyltetrahydrofolate + 5-Amino-1-(5-Phospho-D-ribosyl)imidazole-4-carboxamide <-> 5-Formamido-1-(5-phospho-D-ribosyl)imidazole-4-carboxamide + 5,6,7,8-Tetrahydrofolate  (cytosol)
   Genes: purH [EcE24377A_4550]

14. IMP cyclohydrolase (IMPC), EC 2.1.2.3, 3.5.4.10
   H2O + IMP <-> 5-Formamido-1-(5-phospho-D-ribosyl)imidazole-4-carboxamide  (cytosol)
   Genes: purH [EcE24377A_4550]

15. GAR transformylase-T (GART), EC 2.1.2.-
   ATP + Formate + N1-(5-Phospho-D-ribosyl)glycinamide -> ADP + N2-Formyl-N1-(5-phospho-D-ribosyl)glycinamide + H+ + Phosphate  (cytosol)
   Genes: purT [EcE24377A_2079]

16. Dihydroorotic acid (menaquinone-8) (DHORD5)
   (S)-Dihydroorotate + Menaquinone 8 -> Menaquinol 8 + Orotate  (cytosol)
   Genes: pyrD [EcE24377A_1060]

17. Orotidine-5'-phosphate decarboxylase (OMPDC), EC 4.1.1.23
   H+ + Orotidine 5'-phosphate -> CO2 + UMP  (cytosol)
   Genes: pyrF [EcE24377A_1484]

18. Phosphoribosylaminoimidazolesuccinocarboxamide synthase (PRASCSi_copy1), EC 6.3.2.6
   5-amino-1-(5-phospho-D-ribosyl)imidazole-4-carboxylate + L-Aspartate + ATP -> (S)-2-[5-Amino-1-(5-phospho-D-ribosyl)imidazole-4-carboxamido]succinate + ADP + H+ + Phosphate  (cytosol)
   Genes: purC [EcE24377A_2757]

19. Adenylosuccinate lyase (ADSL2r), EC 4.3.2.2
   (S)-2-[5-Amino-1-(5-phospho-D-ribosyl)imidazole-4-carboxamido]succinate <-> 5-Amino-1-(5-Phospho-D-ribosyl)imidazole-4-carboxamide + Fumarate  (cytosol)
   Genes: purB [EcE24377A_1294]

20. Adenylsuccinate lyase (ADSL1r), EC 4.3.2.2
   N6-(1,2-Dicarboxyethyl)-AMP <-> AMP + Fumarate  (cytosol)
   Genes: purB [EcE24377A_1294]

21. Fumarate dependent DHORD (DHORDfum), EC 1.3.98.1
   (S)-Dihydroorotate + Fumarate -> Orotate + Succinate  (cytosol)

22. Phosphoribosylaminoimidazolesuccinocarboxamide synthase (PRASCSi_copy2), EC 6.3.2.6
   5-amino-1-(5-phospho-D-ribosyl)imidazole-4-carboxylate + L-Aspartate + ATP <-> (S)-2-[5-Amino-1-(5-phospho-D-ribosyl)imidazole-4-carboxamido]succinate + ADP + H+ + Phosphate  (cytosol)
   Genes: purC [EcE24377A_2757]

23. Adenylosuccinate synthase (ADSS), EC 6.3.4.4
   L-Aspartate + GTP + IMP -> N6-(1,2-Dicarboxyethyl)-AMP + GDP + 2 H+ + Phosphate  (cytosol)
   Genes: purA [EcE24377A_4736]

24. GMP reductase (GMPR), EC 1.7.1.7
   GMP + 2 H+ + NADPH -> IMP + NADP+ + Ammonium  (cytosol)
   Genes: guaC [EcE24377A_0106]

25. IMP dehydrogenase (IMPD), EC 1.1.1.205
   H2O + IMP + NAD+ -> H+ + NADH + Xanthosine 5'-phosphate  (cytosol)
   Genes: guaB [EcE24377A_2792]

26. GMP synthase (GMPS2), EC 6.3.5.2
   ATP + L-Glutamine + H2O + Xanthosine 5'-phosphate -> AMP + L-Glutamate + GMP + 2 H+ + Diphosphate  (cytosol)
   Genes: guaA [EcE24377A_2791]